Possible Homo sapiens genes, matched automatically to the figure's text: COIL, SKP2, SOX9, CCND1, FOXM1, CDK1, FGFR1, FGFR2, TBX5, FGFR4, SOX2, SNAI2, VIM, AXL, SERPINE1, FSTL1, SLIT2, ZEB1, DAB2, THBS1, DKK1

Caption: YAP/TAZ-mediated regulatory networks in cancer. YAP/TAZ are the major downstream mediators of the Hippo pathway and are composed of several domains (see ). The nuclear YAP/TAZ interacts with multiple transcription factors and signaling pathway that collectively contribute to tumorigenesis.
Paper: Role of the Hippo Pathway in Fibrosis and Cancer. Cho-Long Kim, et al. Cells. 2019 May;8(5):468. PMC6562634, Figure 4
Pathway figure: YAP/TAZ-mediated regulatory networks in cancer
